Pathway: 3-deoxy-D-manno-octulosonate biosynthesis
Organism: Histophilus somni (strain 2336) (Haemophilus somnus)

Class: Carbohydrate biosynthesis

Sub-pathway: 3-deoxy-D-manno-octulosonate from D-ribulose 5-phosphate
Step 2 of 3: 2-dehydro-3-deoxyphosphooctonate aldolase, gene kdsA (HSM_1421), UniProt B0UUE2, EC 2.5.1.55
  D-arabinose 5-phosphate + phosphoenolpyruvate + H2O = 3-deoxy-alpha-D-manno-2-octulosonate-8-phosphate + phosphate [RHEA:14053]
  Location: Cytoplasm
  Evidence for the pathway: by sequence model
